alanine-glyoxylate transaminase / serine-glyoxylate transaminase / serine-pyruvate transaminase
KEGG ortholog K00830
Symbol: AGXT
EC: 2.6.1.44, 2.6.1.45, 2.6.1.51

Reactions catalysed:
L-Alanine + Glyoxylate <=> Pyruvate + Glycine (R00369)
Glycine + 2-Oxoglutarate <=> Glyoxylate + L-Glutamate (R00372)
L-Serine + Pyruvate <=> Hydroxypyruvate + L-Alanine (R00585)
L-Serine + Glyoxylate <=> Hydroxypyruvate + Glycine (R00588)

Pathways:
Alanine, aspartate and glutamate metabolism (map00250)
Glycine, serine and threonine metabolism (map00260)
Glyoxylate and dicarboxylate metabolism (map00630)
Methane metabolism (map00680)
Metabolic pathways (map01100)
Biosynthesis of secondary metabolites (map01110)
Microbial metabolism in diverse environments (map01120)
Carbon metabolism (map01200)
2-Oxocarboxylic acid metabolism (map01210)
Peroxisome (map04146)

Modules:
Formaldehyde assimilation, serine pathway (M00346)
Photorespiration (M00532)

Diseases:
Primary hyperoxaluria (H00117)

Functional classification:
KEGG Orthology (KO) > Brite Hierarchies > Protein families: metabolism > Amino acid related enzymes
Enzymes > 2. Transferases > 2.6  Transferring nitrogenous groups > 2.6.1  Transaminases > 2.6.1.44  alanine---glyoxylate transaminase
Enzymes > 2. Transferases > 2.6  Transferring nitrogenous groups > 2.6.1  Transaminases > 2.6.1.45  serine---glyoxylate transaminase
Enzymes > 2. Transferases > 2.6  Transferring nitrogenous groups > 2.6.1  Transaminases > 2.6.1.51  serine---pyruvate transaminase
Amino acid related enzymes > Aminotransferase (transaminase) > Class V

Genes in model organisms:
Homo sapiens (human): AGXT
Mus musculus (house mouse): Agxt
Drosophila melanogaster (fruit fly): Agxt
Caenorhabditis elegans (nematode): agxt-1
Saccharomyces cerevisiae (budding yeast): AGX1
Arabidopsis thaliana (thale cress): AGT
Rattus norvegicus (rat): Agxt
Danio rerio (zebrafish): agxta, agxtb
Oryza sativa japonica (Japanese rice): 4345962

Cross-references:
GO: 0008453 0050281 0004760

References:
Schluter A et al. PeroxisomeDB 2.0: an integrative view of the global peroxisomal metabolome. Nucleic Acids Res 38:D800-5 (2010) doi:10.1093/nar/gkp935
Nagata M et al. Assay of alanine:glyoxylate aminotransferase in human liver by its serine: glyoxylate aminotransferase activity. Biomed Res 30:295-301 (2009) doi:10.2220/biomedres.30.295
Liepman AH and Olsen LJ. Peroxisomal alanine : glyoxylate aminotransferase (AGT1) is a photorespiratory enzyme with multiple substrates in Arabidopsis thaliana. Plant J 25:487-98 (2001) doi:10.1046/j.1365-313x.2001.00961.x
Takada Y and Noguchi T. Characteristics of alanine: glyoxylate aminotransferase from Saccharomyces cerevisiae, a regulatory enzyme in the glyoxylate pathway of glycine and serine biosynthesis from tricarboxylic acid-cycle intermediates. Biochem J 231:157-63 (1985) PMID:3933486
